# Aurkb (aurora kinase B)

Organism: Mus musculus
Source: PhosphoSitePlus kinase-substrate dataset
Notation: residue and position, then seven residues on each side, with modifiable residues in lower case

Substrates (11):
- Incenp (inner centromere protein): S862 RYHKRtssAVWNsPP (in vitro, human kinase); S861 TRYHKRtssAVWNsP (in vitro, human kinase)
- Vim (vimentin): S73 sAVRLRssVPGVRLL in Filament_head (in vivo and in vitro); S65 GGAyVtRssAVRLRs in Filament_head (in vitro); S87 LQDsVdFsLADAINT in Filament_head (in vitro); S7 _MSTRsVssssYRRM in Filament_head (in vitro); S25 sGTssRPssNRsYVT in Filament_head (in vitro); S39 TTsTRTysLGsALRP in Filament_head (in vitro); S66 GAyVtRssAVRLRss in Filament_head (in vitro); S47 LGsALRPstsRsLys in Filament_head (in vitro)
- Sgo2a (shugoshin 2A): T521 LSKPSRQtFVIRKSE (in vivo); T600 KQKINRRtKIISVMS (in vivo)
- Rprd1b (regulation of nuclear pre-mRNA domain containing 1B): S145 kAAEEKKsLKRTFQQ (in vivo and in vitro, human kinase)
- Ndc80 (NDC80 kinetochore complex component): S55 PTSERKVsIFGKRTs in Ndc80_HEC (in vivo)
- Npm1 (nucleophosmin 1): S125 AVEEDAEsEDEDEED (in vivo, human kinase)
- Casp2 (caspase 2): S384 MRNTKRGsWYIEALT in Peptidase_C14 (in vitro); S384 MRNTKRGsWYIEALT in Peptidase_C14 (in vivo, human kinase)
- H3c1 (H3 clustered histone 1): S10 tkQTARkstGGkAPr in Histone (in vivo); S28 ATkAArksAPATGGV in Histone (in vivo); S10 tkQTARkstGGkAPr in Histone (in vivo and in vitro, human kinase); S28 ATkAArksAPATGGV in Histone (in vitro, human kinase)
- Pou5f1 (POU domain, class 5, transcription factor 1): T343 AFPSVPVtALGsPMH (in vivo, human kinase)
- H3f3b (H3.3 histone B): S10 tKQTARksTGGkAPR in Histone (in vivo and in vitro)
- Krt5 (keratin 5): S31 tPsVsRTsFssVsRS in Keratin_2_head (in vivo and in vitro)
